D-threo-2,4-diaminopentanoate:NAD+ oxidoreductase (deaminating)
KEGG reaction R04200

Equation
(2R,4S)-2,4-Diaminopentanoate + H2O + NAD+ <=> 2-Amino-4-oxopentanoic acid + Ammonia + NADH + H+

Compounds
* H2O (C00001, H2O)
* NAD+ (C00003, C21H28N7O14P2)
* NADH (C00004, C21H29N7O14P2)
* Ammonia (C00014, NH3)
* H+ (C00080, H)
* 2-Amino-4-oxopentanoic acid (C03341, C5H9NO3)
* (2R,4S)-2,4-Diaminopentanoate (C03943, C5H12N2O2)

Substrate-product pairs
* NAD+ / NADH (RC00001)
* 2-Amino-4-oxopentanoic acid / (2R,4S)-2,4-Diaminopentanoate (RC00249)

Pathways
* D-Amino acid metabolism (map00470)
* Metabolic pathways (map01100)

Enzymes
* 2,4-diaminopentanoate dehydrogenase (EC 1.4.1.12)
* 2,4-diaminopentanoate dehydrogenase (NAD+) (EC 1.4.1.26)

Orthologs
* 2,4-diaminopentanoate dehydrogenase (ord, K21672)

Comment
* R04201 (NADP)

Cross-references
* RHEA: 24199
